ARHGAP30: pathway-derived functional interactions
Reactome functional interaction network. Organism: Homo sapiens.

ARHGAP30 acts on [catalysis] RAC1, RHOA.
ARHGAP30 is functionally linked, without direction, to [same complex, shared input] RHOU.